Caption: Overview of the major THC metabolic pathway. (A) Chemical structures of relevant cannabinoids and CYP2C-generated THC metabolites. (B) Schematic of FABP1-mediated transport of THC for subsequent metabolism by intracellular CYP450 enzymes.
Paper: FABP1 controls hepatic transport and biotransformation of Δ9-THC. Matthew W. Elmes, et al. Sci Rep. 2019;9:7588. PMC6527858, F1
Pathway figure: Overview of the major THC metabolic pathway
